Relations of Homo sapiens LINC01753 in Comparative Toxicogenomics Database, through Pathway Commons

LINC01753 is affected by aflatoxin B1 [PMID 30157460].